Organism: Saccharomyces cerevisiae S288C
Source: CYC2008 curated catalogue

Subunits:
REV3
REV7

Method: Affinity Capture-Western
References: PMID 8658138

Complex: zeta DNA polymerase complex